Pathway: L-leucine biosynthesis
Organism: Halothermothrix orenii (strain H 168 / OCM 544 / DSM 9562)

Class: Amino-acid biosynthesis

Sub-pathway: L-leucine from 3-methyl-2-oxobutanoate
Step 1 of 4: 2-isopropylmalate synthase, gene leuA (Hore_10860), UniProt B8CX21, EC 2.3.3.13
  3-methyl-2-oxobutanoate + acetyl-CoA + H2O = (2S)-2-isopropylmalate + CoA + H(+) [RHEA:21524]
  Cofactors: Mn(2+)
  Location: Cytoplasm
  Evidence for the pathway: by sequence model
Step 2 of 4: 3-isopropylmalate dehydratase large subunit, gene leuC (Hore_10870), UniProt B8CX22, EC 4.2.1.33
  (2R,3S)-3-isopropylmalate = (2S)-2-isopropylmalate [RHEA:32287]
  Cofactors: [4Fe-4S] cluster
  Evidence for the pathway: by sequence model
Step 2 of 4: 3-isopropylmalate dehydratase small subunit, gene leuD (Hore_10880), UniProt B8CX23, EC 4.2.1.33
  (2R,3S)-3-isopropylmalate = (2S)-2-isopropylmalate [RHEA:32287]
  Evidence for the pathway: by sequence model
